A human gene variant entry

Variations:
  CD74-ROS1 fusion caused by translocation t(5;6)(q32;q22); COSF: 1201
  SLC34A2-ROS1 fusion caused by translocation t(4;6)(Q15.2;q22); COSF: 1197

Drugs that target it:
  Crizotinib: D09731<JP/US>
  Entrectinib: D10926<JP/US>
  Repotrectinib: D11454<JP/US>

This variant is ROS1 fusion.
KEGG variant 6098v1, Homo sapiens
Type: 
Gene: ROS1  proto-oncogene tyrosine-protein kinase ROS isoform 1 precursor

References:
  Matsuura S et al. CD74-ROS1 fusion transcripts in resected non-small cell lung carcinoma. Oncol Rep 30:1675-80 (2013) doi:10.3892/or.2013.2630
  Rossi G et al. Detection of ROS1 rearrangement in non-small cell lung cancer: current and future perspectives. Lung Cancer (Auckl) 8:45-55 (2017) doi:10.2147/LCTT.S120172
  Takeuchi K et al. RET, ROS1 and ALK fusions in lung cancer. Nat Med 18:378-81 (2012) doi:10.1038/nm.2658
  Davies KD and Doebele RC. Molecular pathways: ROS1 fusion proteins in cancer. Clin Cancer Res 19:4040-5 (2013) doi:10.1158/1078-0432.CCR-12-2851
